Type: protein family
Organism: Homo sapiens

Targets:
- [this protein family] up-regulates Chemorepulsion_of_axon (phenotype) (indirect). PMID 30108487
- [this protein family] down-regulates the activity of DCC by binding. PMID 25881791

Regulator: UNC5
Identifier: SIGNOR-PF98
Members: UNC5C, UNC5D, UNC5A, UNC5B